Pathway figure: Disturbed metabolic pathway in response to laparoscopic hysterectomy
Paper: 1H NMR-based dynamic metabolomics delineates the therapeutic effects of Shenfu injection on laparoscopic hysterectomy. Xue Wang, et al. Medicine (Baltimore). 2020 Dec 24;99(52):e23336. PMC7769324, F7

Caption: Schematic diagram of the disturbed metabolic pathway in response to laparoscopic hysterectomy. The network of the identified key biomarkers and pathways was constructed according to the KEGG pathway database.
